fadD13 (Long-chain-fatty-acid--CoA ligase FadD13, P9WQ37), Mycobacterium tuberculosis H37Rv

Lipid metabolism enzyme curated in SwissLipids (SLP:000000980). Curated reactions: 4.

- dodecanoate + ATP + CoA => dodecanoyl-CoA + diphosphate + AMP [RHEA:33624]
- CoA + ATP + hexadecanoate => hexadecanoyl-CoA + diphosphate + AMP [RHEA:30752]
- CoA + ATP + hexacosanoate => diphosphate + AMP + hexacosanoyl-CoA [RHEA:43749]
- ATP + tetracosanoate + CoA => diphosphate + AMP + tetracosanoyl-CoA [RHEA:33640]